Curated chemical-gene interactions, Comparative Toxicogenomics Database
Organism: Homo sapiens

Interactions in context:
- [the compound binds to FGF2 protein binds to FGFR1 protein] which binds to ANOS1 protein (PMID 15548653)
- the compound promotes the reaction [CXCL1 protein binds to CXCR2 protein] (PMID 12549928)
- the compound promotes the reaction [CXCL1 protein results in increased activity of PAK1 protein] (PMID 12549928)
- the compound promotes the reaction [FGF1 protein binds to and results in increased activity of FGFR1 protein] (PMID 15767480)
- [the compound binds to and results in increased activity of FGF2 protein] which results in increased expression of TNFSF11 protein (PMID 15334457)
- MIF protein binds to the compound (PMID 26852939)
- N-((2-(hydroxyaminocarbonyl)methyl)-4-methylpentanoyl)-3-(2'-naphthyl)alanylalanine, 2-aminoethylamide inhibits the reaction [Tetradecanoylphorbol Acetate inhibits the reaction [MIF protein binds to the compound]] (PMID 26852939)
- SDC1 protein inhibits the reaction [MIF protein binds to the compound] (PMID 26852939)
- Tetradecanoylphorbol Acetate inhibits the reaction [MIF protein binds to the compound] (PMID 26852939)

Effects on cell and tissue processes:
- [Silicon Dioxide results in decreased heparan sulfate proteoglycan metabolic process] which results in increased sulfation of the compound, in Lung, Epithelial Cells, Cell Line (PMID 29673857)
- the compound promotes the reaction [CCL5 protein results in increased positive regulation of lymphocyte chemotaxis], in Lymphocytes (PMID 11801740)
- the compound promotes the reaction [CCL7 protein results in increased positive regulation of lymphocyte chemotaxis], in Lymphocytes (PMID 11801740)
- SERPINC1 protein inhibits the reaction [the compound promotes the reaction [CCL5 protein results in increased positive regulation of lymphocyte chemotaxis]], in Lymphocytes (PMID 11801740)
- SERPINC1 protein inhibits the reaction [the compound promotes the reaction [CCL7 protein results in increased positive regulation of lymphocyte chemotaxis]], in Lymphocytes (PMID 11801740)
- the compound promotes the reaction [CCL5 protein results in increased positive regulation of monocyte chemotaxis], in Monocytes (PMID 11801740)
- the compound promotes the reaction [CXCL8 protein results in increased positive regulation of monocyte chemotaxis], in Monocytes (PMID 11801740)
- SERPINC1 protein inhibits the reaction [the compound promotes the reaction [CCL5 protein results in increased positive regulation of monocyte chemotaxis]], in Monocytes (PMID 11801740)
- SERPINC1 protein inhibits the reaction [the compound promotes the reaction [CXCL8 protein results in increased positive regulation of monocyte chemotaxis]], in Monocytes (PMID 11801740)
- the compound promotes the reaction [Chemokines results in increased positive regulation of neutrophil chemotaxis], in Neutrophils (PMID 11801740)
- SERPINC1 protein inhibits the reaction [the compound promotes the reaction [Chemokines results in increased positive regulation of neutrophil chemotaxis]], in Neutrophils (PMID 11801740)

Compound: Heparan Sulfate Proteoglycans (MeSH D019812)
